5'-pApG-3' (cpd38281) in ModelSEED biochemistry

formula C20H23N10O14P2, charge -3; SMILES Nc1nc2c(ncn2[C@@H]2O[C@H](COP(=O)([O-])O[C@H]3[C@@H](O)[C@H](n4cnc5c(N)ncnc54)O[C@@H]3COP(=O)([O-])[O-])[C@@H](O)[C@H]2O)c(=O)[nH]1; InChIKey SXJAFMAZBFVAJD-INFSMZHSSA-K

Synonyms: 5'-pApG

MetaCyc CPD-25841; ChEBI 142752

Formed in:
- H2O + 3',3'-cGAMP <=> H+ + 5'-pApG-3' (rxn54553)
Consumed in:
- H2O + 5'-pApG-3' <=> Phosphate + 5'-ApG-3' (rxn54554)